Possible Homo sapiens genes, matched automatically to the figure's text: GC, PCNA, CAT, GDF9, BMP15, SRC, ACTN1, EFS, MARCKS, PFN1, TPM4

Caption: a Model of communication impairment. WT (left): An intact ZP supports the organized architecture of oocyte microvilli and GC-derived TZPs, facilitating bidirectional signaling. Zp-mutant (right): ZP structural defects (complete absence or thinning) lead to disorganized microvilli and TZPs, compromising the oocyte-somatic communication system. b Model of cortical actin dysregulation and adaptive response. Primary defect: ZP deficiency results in thinning of the oocyte cortical actin layer (depicted). Associated defect: This cortical actin thinning correlates with the loss of microvilli (as linked in a). Cellular compensation: In response, oocytes upregulate cytoskeletal regulators. Both mutants show elevated TPM4, integrin (ITGA1), and ACTN1. Notably, Zp2mut/mut oocytes, which retain a thinned ZP, exhibit membrane enrichment of Src and PFN1 alongside an organized ACTN1 network. This specific signature suggests a more advanced, potentially ITGA1-Src-PFN1-mediated compensatory pathway that may locally promote actin remodeling to partially stabilize the cortex. (Note that this is a schematic of the pattern, and in fact, the growing end of F-actin should be facing the plasma membrane)
Paper: Zona pellucida is required for oocyte actin cortex and oocyte-somatic cell interactions during oocyte growth. Shoujing Liang, et al. Cell Death Discov. 2026;12(NA). PMC13230721, F7
Pathway figure: Conceptual framework linking ZP defects to oocyte dysfunction
